Organism: Lactobacillus reuteri JCM 1112
Source: RegPrecise 3
Regulator type: Transcription factor
Regulation mode: repressor, activator
Size: 6 genes in 3 operons
Method: comparative genomics reconstruction; positions are relative to the first gene's start codon

Regulated operons:
Operon artPQ-artM
  Site: ATTGCATAAATAAACATT at -253 (score 4.7)
  artPQ (LAR_0698): Arginine ABC transporter, substrate-binding and permease protein
  artM (LAR_0697): Arginine ABC transporter, ATP-binding protein
Operon argG-argH
  Site: ATTAAATAATTATTCTAT at -164 (score 4.7)
  argG (LAR_0702): Argininosuccinate synthase (EC 6.3.4.5)
  argH (LAR_0703): Argininosuccinate lyase (EC 4.3.2.1)
Operon carA-carB
  Sites: TTTGCATAAAAATTCATT at -261 (score 4.7); CATACATATATATTCAAT at -136 (score 3.6)
  carA (LAR_0081): Carbamoyl-phosphate synthase, small chain (EC 6.3.5.5)
  carB (LAR_0080): Carbamoyl-phosphate synthase, large chain (EC 6.3.5.5)

Regulon: ArgR regulon
Biological process: Arginine degradation; Arginine biosynthesis
Effector: Arginine
Regulator family: ArgR
Regulator locus tag: LAR_0436, LAR_1111
Regulog: ArgR - Lactobacillaceae
